MNXR185319: reaction in the MetaNetX namespace

Reaction: beta-D-galactose (MNXM112) + D-glucose (MNXM1364061) + alpha-L-fucose (MNXM1364298) + alpha-D-xylose (MNXM146363) = Xyloglucan (MNXM737856)
Not balanced or not checked.
Compounds:
- beta-D-galactose (MNXM112; chebi:27667), C6H12O6, charge 0, SMILES OC[C@H]1O[C@@H](O)[C@H](O)[C@@H](O)[C@H]1O
- D-glucose (MNXM1364061; chebi:4167), C6H12O6, charge 0, SMILES OC[C@H]1OC(O)[C@H](O)[C@@H](O)[C@@H]1O
- alpha-L-fucose (MNXM1364298; chebi:42548), C6H12O5, charge 0, SMILES C[C@@H]1O[C@@H](O)[C@@H](O)[C@H](O)[C@@H]1O
- alpha-D-xylose (MNXM146363; chebi:28518), C5H10O5, charge 0, SMILES O[C@@H]1[C@@H](O)[C@@H](O)OC[C@H]1O
- Xyloglucan (MNXM737856; seedM:cpd28355), C39H61O33*5, charge 0, SMILES [*]O[C@@H]1O[C@H](CO)[C@@H](O[C@@H]2O[C@H](CO[C@H]3OC[C@@H](O)[C@H](O)[C@H]3O[*])[C@@H](O[C@@H]3O[C@H](CO[C@H]4OC[C@@H](O)[C@H](O)[C@H]4O[*])[C@@H](O[C@@H]4O[C@H](CO[C@H]5OC[C@@H](O)[C@H](O)[C@H]5O[*])[C@@H](O[*])[C@H](O)[C@H]4O)[C@H](O)[C@H]3O)[C@H](O)[C@H]2O)[C@H](O)[C@H]1O

The same reaction in each source database:
- ModelSEED rxn43704: Xyloglucan = D-Glucose + beta D-Galactose + L-Fucose + alpha-D-Xylose
